One subsystem of hanpo-GEM, a genome-scale metabolic model of Ogataea polymorpha: 4 reactions and 4 genes.

1. glutamate dehydrogenase (NAD), EC 1.4.1.2
   H2O + L-glutamate + NAD -> 2-oxoglutarate + ammonium + H+ + NADH  (cytoplasm)
   Genes: Hanpo2_82333
   Evidence: PMID 14554197

2. glutamate dehydrogenase (NADP), EC 1.4.1.4
   2-oxoglutarate + ammonium + H+ + NADPH -> H2O + L-glutamate + NADP(+)  (cytoplasm)
   Genes: Hanpo2_92383

3. glutamine synthetase, EC 6.3.1.2
   ammonium + ATP + L-glutamate -> ADP + H+ + L-glutamine + phosphate  (cytoplasm)
   Genes: Hanpo2_15336
   Evidence: PMID 9611819

4. glutamate synthase (NADH2), EC 1.4.1.14
   2-oxoglutarate + H+ + L-glutamine + NADH -> 2 L-glutamate + NAD  (cytoplasm)
   Genes: Hanpo2_16907
   Evidence: PMID 9657994

Genes: Hanpo2_82333, Hanpo2_92383, Hanpo2_16907, Hanpo2_15336

Subsystem: Nitrogen metabolism